Automatic matches of the figure's words to Homo sapiens gene names (unchecked): SHE, DAO, TRA

Caption: Neurotrophin-signaling pathways in the high-intensity exercise group (blue: downregulation). The Raf and IRAK genes were downregulated. The neurotrophin signaling pathway was elicited with the KEGG Mapper Search and Color Pathway tool (http://www.genome.jp/kegg/tool/map_pathway2.html, accessed on 19 December 2020)
Paper: Gene Expression of Neurogenesis Related to Exercise Intensity in a Cerebral Infarction Rat Model. Min-Keun Song, et al. Int J Mol Sci. 2024 Aug;25(16). PMC11354542, F6
Pathway figure: Neurotrophin-signaling pathways in the high-intensity exercise group (blue: downregulation)
